Relations of Homo sapiens DEFB104A in Comparative Toxicogenomics Database, through Pathway Commons

DEFB104A is affected by benzo[a]pyrene [PMID 27901495]; cadmium atom [PMID 35301059].